A compound

## Properties
- Formula: C41H64O14
- Exact mass: 780.4296
- Mol weight: 780.94

## Pathways
- Bile secretion (map04976)

## Classification
- Compounds with biological roles > Steroids > 23-Carbon atoms > Cardanolide derivatives
- Lipids > ST  Sterol lipids > ST01 Sterols > ST0112 Cardanolides and derivatives
- Phytochemical compounds > Terpenoids > Steroids > Cardanolide
- Natural toxins > Phytotoxins > Glycosides > Cardiac glycosides
- Glycosides > O-glycosides > Cardiac glycosides

This compound is Digoxin.
KEGG compound C06956

## Comment
- Same as: D00298

## Cross-references
- CAS: 20830-75-5
- PubChem: 9171
- ChEBI: 4551
- LIPIDMAPS: LMST01120023
- KNApSAcK: C00003618
- PDB-CCD: DGX[PDBj]
- J-GLOBAL: J4.082G
